Xylene degradation in Streptomyces albus J1074
Subsystem of Salb-GEM, a genome-scale metabolic model of Streptomyces albus J1074. It holds 2 reactions and 2 genes.
The model file names no subsystems; reactions are grouped by the subsystem or pathway that their identifiers have in BiGG, VMH, KEGG or MetaCyc, so a group may be only a fragment of its pathway.

reaction | equation | compartment | EC | gene rule | PMID
2-Hydroxy-5-methyl-cis,cis-muconate 2-Oxo-5-methyl-cis-muconate isomerase | 2-Hydroxy-5-methyl-cis,cis-muconate ⇌ 2-Oxo-5-methyl-cis-muconate | cytoplasm | 5.3.2.6 | XNR_5635 | -
acetaldehyde:NAD+ oxidoreductase (CoA-acetylating) | Acetaldehyde + CoA + NAD+ ⇌ Acetyl-CoA + H+ + NADH | cytoplasm | 1.2.1.10 | XNR_3458 | -

Genes: XNR_5635, XNR_3458